Altered amino acid metabolism and potential drugs in DLBCL
The Metabolism and Immune Environment in Diffuse Large B-Cell Lymphoma. Jianbo Wu, et al. Metabolites. 2023 Jun;13(6). PMC10300995, F2

Altered amino acid metabolism and potential drugs in DLBCL. Glutamine is transported by glutamine transporters and then converted into glutamate by GLS. SIRT3 stimulates glutamine dissolution by activating GDH to increase α-KG production, which leads to enhancement of the TCA cycle and thereby generates more ATP to support tumor growth. IDO is a rate-limiting enzyme that catalyzes tryptophan to Kyn and kynurenic acid, which are considered immunosuppressive. PRMT5 promotes transcription of MYC. MYC activates GLS and glutamine transporters. HBP activates the NF-κB signaling pathway. The HBP inhibitor azaserine in DLBCL cells can inhibit the activation of NF-κB, and thereby induce cell arrest and apoptosis. BPTES is a selective allosteric regulator of GLS1 that attenuates the growth of lymphoma xenografts and delays MYC-driven tumor proliferation. Another GLS inhibitor, CB-839 inhibits the conversion of glutamine to glutamate. Kyn, catalyzed by IDO1 from tryptophan, is considered immunosuppressive. Molecules in red represent upregulation in DLBCL. GLS: glutaminase; SIRT3: NAD-dependent deacetylase sirtuin-3; PRMT5: protein arginine methyltransferase-5; HBP: the hexosamine biosynthesis pathway; ATP: adenosine triphosphate; TCA: tricarboxylic acid; GDH: glutamate dehydrogenase; α-KG: α-ketoglutarate; Kyn: kynurenine; NF-κB: nuclear factor kappa-B

Text mining of the figure suggests these Homo sapiens genes: MYC, PRMT5, GLS, SIRT3
